USP6 (Homo sapiens): relations recorded in Comparative Toxicogenomics Database
Gene-to-gene relations here were derived automatically, often by joining two papers through a shared chemical. They need not mean that one gene acts on the other.

USP6 has its expression controlled by INS [PMID 28628672].
USP6 is affected by 3-isobutyl-1-methyl-7H-xanthine [PMID 28628672]; 4,4'-sulfonyldiphenol [PMID 28628672]; Aflatoxin B2 alpha [PMID 30157460]; Resveratrol [PMID 23557933]; aflatoxin B1 [PMID 30157460]; aristolochic acid A [PMID 33212167]; bisphenol A [PMID 28628672]; butanal [PMID 26079696]; copper(II) sulfate [PMID 19549813]; dexamethasone [PMID 28628672]; dimethylarsinic acid [PMID 17720352]; doxorubicin [PMID 29803840]; folic acid [PMID 21867686]; indometacin [PMID 28628672]; malathion [PMID 37047231]; methylmercury chloride [PMID 28001369]; perfluorohexanesulfonic acid [PMID 25812627]; perfluorooctane-1-sulfonic acid [PMID 25812627]; perfluorooctanoic acid [PMID 25812627]; sodium arsenite [PMID 20816728]; valproic acid [PMID 23527032, 29154799].